TRAF7 (TNF receptor-associated factor 7)
Signalling relations curated in SPIKE. Organism: Homo sapiens.

- Interacts with: PIAS4 [PMID 15251447]; MAP3K3 (Y2H) [PMID 14743216, 17145710]; UBE2L6 (Y2H) [PMID 19549727]; TRAF7 (IP) [PMID 14743216]; TRAF7 (IP) [PMID 14743216]; UBE2D4 (Y2H) [PMID 19549727]; UBE2L3 (Y2H) [PMID 19549727]; UBE2D2 (Y2H) [PMID 19549727]; UBE2D1 (Y2H) [PMID 19549727]